Pathway figure: Hippo signaling pathway and main regulators
Paper: Molecular Pathways: Hippo Signaling, a Critical Tumor Suppressor. Ana Sebio, et al. Clin Cancer Res. ;21(22):5002-5007. PMC4644679, F1
Text mining of the figure suggests these Homo sapiens genes: NF2, CDH1, C3, VGLL4, RHO, AXIN2, AREG, SOX2, CTNNB1, ID2, BIRC5, MYC

Caption: Hippo signaling pathway and main regulators. The core of Hippo signaling consists of a group of kinases (MST1/2, LATS1/2) and adaptor proteins SAV1 and MOB1, which by phosphorylating the Hippo pathway effectors YAP, and TAZ retain them in the cytoplasm. In the cytoplasm, YAP/TAZ undergo proteosomal degradation. YAP and TAZ, if not retained in the cytoplasm, can translocate to the nucleus where they regulate the activity of several transcription factors that induce the expression of Hippo target genes involved in cancer development and progression. Upstream regulation of Hippo includes: i) FERM domain-containing proteins (NF2 KIBRA and WILLIN) that activate the core kinase complex, ii) Polarization and Adhesion proteins like α-catenin, E-cadherin, CRUMBS and SCRIBBLE complexes that can sequester YAP/TAZ in the cytoplasm iii) GPCRs that can be divided in those signaling through GαS leading to activation of Hippo cascade or those signaling through other Gα subunits that favor YAP/TAZ nuclear translocation iv) Mechanical stress regulated by F-actin can also increase YAP/TAZ cytoplasmic location. Additionally, independent proteins like Rassf1a and several pathways regulate Hippo signaling. New molecules and drugs under development to modulate Hippo signaling are represented in yellow.
